Ifi202b (MGI:MGI:1347083)
GO-CAM causal activity model. Organism: Mus musculus.

Annotated activities:
- Ifi202b acts causally upstream of or within cellular response to interferon-beta [direct assay: PMID 19158679]